Enzyme: kdpD
Species: Mycobacterium tuberculosis
Database: iPTMnet
Note: the organism is that of the substrates

Substrates (phosphorylation sites) (1):
- kdpD (sensor protein KdpD): H642 (UniProt); PMID 24667597
